# IL-10 receptor family
Organism: Homo sapiens
Source: scConnect, family

Members (7):
1. IFNLR1, IL10RA, IL10RB, IL20RA, IL20RB, IL22RA1, IL22RA2